Pathway: selenocysteinyl-tRNA(Sec) biosynthesis
Organism: Thermococcus gammatolerans (strain DSM 15229 / JCM 11827 / EJ3)

Class: Aminoacyl-tRNA biosynthesis

Sub-pathway: L-seryl-tRNA(Sec) from L-serine and tRNA(Sec)
Step 1 of 1: Serine--tRNA ligase, gene serS (TGAM_1943), UniProt C5A226, EC 6.1.1.11
  tRNA(Ser) + L-serine + ATP = L-seryl-tRNA(Ser) + AMP + diphosphate + H(+) [RHEA:12292]
  tRNA(Sec) + L-serine + ATP = L-seryl-tRNA(Sec) + AMP + diphosphate + H(+) [RHEA:42580]
  Location: Cytoplasm
  Function: Catalyzes the attachment of serine to tRNA(Ser). Is also able to aminoacylate tRNA(Sec) with serine, to form the misacylated tRNA L-seryl-tRNA(Sec), which will be further converted into selenocysteinyl-tRNA(Sec).
  Evidence for the pathway: by sequence model
